Subunit: SLC3A1
Organism: Homo sapiens

Complexes listed under this subunit:
1. SLC3A1 x2 [PDB; PDB:6yuz]
2. SLC3A1 x2, SLC7A13 x2 [PDB; PDB:8wk6]